fatty acid binding protein 4
Class: protein
Family: Fatty acid-binding proteins
Genes: human FABP4; mouse Fabp4; rat Fabp4

Ligands:
HM50316 (inhibitor, inhibition, selective; pKi 9.0; human; PMID 21481589)
HTS01037 (inhibitor, inhibition; pKi 6.2; mouse; PMID 19754198)
bindarit (inhibitor, binding; pKi 4.7; human; PMID 31641194)
compound 13 [PMID: 17502136] (inhibitor, inhibition; pKi 8.7; human; PMID 17502136)